A KEGG ortholog group

[Reactions catalysed]
2 GTP <=> 3',5'-Cyclic diGMP + 2 Diphosphate (R08057)

[Pathways]
Two-component system (map02020)
Cell cycle - Caulobacter (map04112)

[Functional classification]
KEGG Orthology (KO) > Brite Hierarchies > Protein families: signaling and cellular processes > Two-component system
Enzymes > 2. Transferases > 2.7  Transferring phosphorus-containing groups > 2.7.7  Nucleotidyltransferases > 2.7.7.65  diguanylate cyclase
Two-component system > Cell cycle family > PleC-PleD (cell fate control)

This ortholog is two-component system, cell cycle response regulator.
KEGG ortholog K02488
Symbol: pleD
EC: 2.7.7.65

[Cross-references]
COG: COG3706
GO: 0000156 0052621

[References]
Paul R et al. Allosteric regulation of histidine kinases by their cognate response regulator determines cell fate. Cell 133:452-61 (2008) PMID:18455986 [Caulobacter]
Aldridge P et al. Role of the GGDEF regulator PleD in polar development of Caulobacter crescentus. Mol Microbiol 47:1695-708 (2003) doi:10.1046/j.1365-2958.2003.03401.x
